Mitotane
Mus musculus, Comparative Toxicogenomics Database, MeSH D008939

Interactions in context:
- Mitotane binds to and results in increased activity of NR1I2 protein (PMID 33049310)
- Mitotane binds to and results in increased activity of PPARG protein (PMID 33049310)
